Pathway figure: TGFB pathway as affected by IGF2 administration based on Pathway-Express
Paper: IGF2-Driven PI3 Kinase and TGFβ Signaling Pathways in Chondrogenesis. Kazunori Hamamura, et al. Cell Biol Int. ;32(10):1238-1246. PMC2586935, F4
Text mining of the figure suggests these Homo sapiens genes: SMAD5, SMAD1, SMAD4, IFNG, SMAD6, SMAD7, TNF, RBX1, SMURF2, SMURF1, CUL1, THBS1, SKP1, SMAD2, SMAD3, E2F4, TGFBR1, RHOA, ROCK1, FST, PITX2, NODAL
Text mining of the figure suggests these Mus musculus genes: Smad5, Smad1, Smad4, Ifng, Sis, Smad6, Smad7, Tnf, Rbx1, Smurf2, Smurf1, Cul1, Thbs1, Skp1, Smad2, Smad3, E2f4, Tgfbr1, Myc, Apk, Rhoa, Rock1, Fst, Pitx2, Nodal

Caption: TGFβ pathway as affected by IGF2 administration based on Pathway-Express. There are 10 differentially expressed component boxes with an impact factor of 10.3. The upregulated genes include TGFβ (control: 0.57 ± 0.18, mean ± s.d.; IGF2: 2.3 ± 0.94), TGFβ RI (control: 0.85 ± 0.23; IGF2: 7.4 ± 12), Noggin (control: 0.47 ± 0.28; IGF2: 1.9 ± 0.53), THBS1 (control: 0.76 ± 0.25; IGF2: 2.7 ± 1.6), Smurf1 (control: 0.73 ± 0.14; IGF2: 2.0 ± 0.91), Smurf2 (control: 0.75 ± 0.25; IGF2: 1.8 ± 0.79) and Activin RI (control: 0.92 ± 0.12; IGF2: 7.3 ± 12) while the downregulated genes are Smad1 (control: 1.9 ± 0.62; IGF2: 0.53 ± 0.37), Id (control: 1.4 ± 0.41; IGF2: 0.65 ± 0.37) and Pitx2 (control: 1.6 ± 0.70; IGF2: 0.66 ± 0.27).
